CellML model, repository biosimulations/biosimulations-physiome: non_muscle_O2_delivery_model

The tissues of the body are divided into non-muscle tissues and muscle tissues, and the delivery of oxygen to each one of these is calculated separately. The principal reason for this separation is that during muscle activity, the delivery of oxygen to the muscles increases tremendously and correspondingly affects the blood flow through the muscles. Several aspects of local cellular usage of oxygen are also calculated.
Encapsulation grouping component containing all the components in the Non-Muscle Oxygen Delivery Model. The inputs and outputs of the Non-Muscle Oxygen Delivery Model must be passed by this component.
ONM1: The quantity of oxygen in the arterial blood entering the non-muscle tissues per minute (O2ARTN) is equal to the oxygen volume in each liter of arterial blood (OVA) times the blood flow to the non-muscle tissues (BFN).
ONM1: The quantity of oxygen in the arterial blood entering the non-muscle tissues per minute (O2ARTN) is equal to the oxygen volume in each liter of arterial blood (OVA) times the blood flow to the non-muscle tissues (BFN).
ONM2: The volume of oxygen remaining in the effluent venous blood from the non-muscle tissues per minute (O2VENN) is equal to the volume of oxygen in the entering arterial blood (O2ARTN) minus the rate of delivery of oxygen to the non-muscle tissues per minute (DOB). ONM3 and ONM4: The oxygen saturation of the venous blood leaving the non-muscle tissues (OSV) is calculated from the volume of oxygen in this venous blood (O2VENN) divided by three different factors: the rate of blood flow through the non-muscle tissues (BFN), the hematocrit (HM), and a constant factor for converting volume of oxygen to saturation. Block ONM4 provides damping to prevent too rapid changes which could cause computational oscillation; the degree of damping can be altered by altering the damping factor (Z7). ONM5: The pressure of oxygen in the venous blood (POV) is calculated by multiplying the venous blood saturation (OSV) times a constant.
ONM2: The volume of oxygen remaining in the effluent venous blood from the non-muscle tissues per minute (O2VENN) is equal to the volume of oxygen in the entering arterial blood (O2ARTN) minus the rate of delivery of oxygen to the non-muscle tissues per minute (DOB). ONM3 and ONM4: The oxygen saturation of the venous blood leaving the non-muscle tissues (OSV) is calculated from the volume of oxygen in this venous blood (O2VENN) divided by three different factors: the rate of blood flow through the non-muscle tissues (BFN), the hematocrit (HM), and a constant factor for converting volume of oxygen to saturation. Block ONM4 provides damping to prevent too rapid changes which could cause computational oscillation; the degree of damping can be altered by altering the damping factor (Z7).

Component NM_O2_blood_supply
  O2ARTN = OVA * BFN
Component NM_venous_O2_content
  OSV = (O2ARTN - DOB) / (HM * 5.25 * BFN)
  POV = OSV * 57.14
Component O2_consumption_by_NM_tissue
  P1O = {35 if POT > 35; otherwise POT}
  MO2 = AOM * O2M * (1 - (35.0001 - P1O)^3 / 42875)
Component delivery_of_O2_to_NM_tissues
  DOB = (POV - POT) * 12.857 * BFN
Component volume_of_O2_in_NM_tissue
  values: QO2T = QO2T_init mL
  DO2N1 = DOB - MO2
  DO2N = {DO2N1 * 0.1 if QO2 < 6 and DO2N1 < 0; otherwise DO2N1}
  d(QO2T)/dtime = DO2N
  QO2 = {0 if QO2T < 0; otherwise QO2T}
Component pressure_of_O2_in_NM_tissue_cells
  POT = QO2 * 0.48611